Reaction catalysed:
- (2E)-geranyl diphosphate = (2R,4S)-bornyl diphosphate
Rhea reactions: (2E)-geranyl diphosphate = (2R,4S)-bornyl diphosphate (RHEA:32707)

This is EC 5.5.1.22, (-)-bornyl diphosphate synthase.
Other names: (-)-bornyl pyrophosphate cyclase; bornyl pyrophosphate synthase
Class: Isomerases (EC 5.-.-.-) > Intramolecular lyases (EC 5.5.-.-) > Intramolecular lyases (EC 5.5.1.-)
Comments:
- The enzyme from Tanacetum vulgare (tansey) can also use (3S)-linalyl diphosphate or more slowly neryl diphosphate in vitro.
- The reaction proceeds via isomeration of geranyl diphosphate to (3S)-linalyl diphosphate.
- The oxygen and phosphorus originally linked to C-1 of geranyl diphosphate end up linked to C-2 of (-)-bornyl diphosphate. cf. EC 5.5.1.8.
